Elisabethatriene
KEGG compound C19816

Properties:
Formula: C20H32
Exact mass: 272.2504
Mol weight: 272.47

Reactions:
Geranylgeranyl diphosphate <=> Elisabethatriene + Diphosphate (R09685, EC 4.2.3.41)

Classification:
Lipids > PR  Prenol lipids > PR01 Isoprenoids > PR0104 C20 isoprenoids (diterpenes) > PR010441 Amphilectane, cycloamphilectane, adociane and neoamphilectane diterpenoids

Cross-references:
PubChem: 135626283
LIPIDMAPS: LMPR0104410003
